A KEGG ortholog group

Functional classification
* KEGG Orthology (KO) > Brite Hierarchies > Protein families: metabolism > Protein phosphatases and associated proteins
* Enzymes > 3. Hydrolases > 3.1  Acting on ester bonds > 3.1.3  Phosphoric-monoester hydrolases > 3.1.3.48  protein-tyrosine-phosphatase
* Protein phosphatases and associated proteins > Protein tyrosine phosphatases (PTPs) > Class I PTPs (Dual specificity phosphatases) > Atypical DSPs

This ortholog is tyrosine-protein phosphatase SIW14.
KEGG ortholog K18045
Symbol: SIW14, OCA3
EC: 3.1.3.48

Genes in model organisms
* Saccharomyces cerevisiae (budding yeast): SIW14
* Arabidopsis thaliana (thale cress): PFA-DSP1, PFA-DSP2, PFA-DSP3, PFA-DSP4, PFA-DSP5
* Schizosaccharomyces pombe (fission yeast): siw14
* Oryza sativa japonica (Japanese rice): 128684019, 4340447, 4346470, 9270659

Cross-references
* COG: COG2365
* GO: 0004725

References
* Care A et al. A synthetic lethal screen identifies a role for the cortical actin patch/endocytosis complex in the response to nutrient deprivation in Saccharomyces cerevisiae. Genetics 166:707-19 (2004) doi:10.1534/genetics.166.2.707
* Roma-Mateo C et al. Phylogenetic and genetic linkage between novel atypical dual-specificity phosphatases from non-metazoan organisms. Mol Genet Genomics 285:341-54 (2011) doi:10.1007/s00438-011-0611-6
